Porphyrin and chlorophyll metabolism in Rickettsia helvetica
Subsystem of Lesiczka2024 - Genome-scale metabolic model of Rickettsia helvetica (BioModels MODEL2404170002), a genome-scale metabolic model of Rickettsia helvetica. It holds 12 reactions and 12 genes.
The model assigns no subsystems; reactions are grouped by the KEGG pathway of their KEGG reaction, so a group may be only a fragment of its pathway.

reaction | equation | compartment | EC | gene rule | PMID
FCLT: Ferrochelatase | Fe2+ + Protoporphyrin → 2 H+ + Protoheme | cytosol | 4.99.1.1 | Ir9_Rh_00515 | -
HEMEOS: Heme O synthase | Farnesyl diphosphate + H2O + Protoheme → Heme O C49H56FeN4O5 + Diphosphate | cytosol | 2.5.1.- | Ir9_Rh_01076 | -
FEROc: Ferroxidase | 4 Fe2+ + 4 H+ + O2 → 4 Iron (Fe3+) + 2 H2O | cytosol | 1.16.3.1 | Ir9_Rh_00358 | -
CPPPGO: Coproporphyrinogen oxidase (O2 required) | Coproporphyrinogen III + 2 H+ + O2 → 2 CO2 + 2 H2O + Protoporphyrinogen IX | cytosol | 1.3.3.3 | Ir9_Rh_00512 | -
CPPPGO2: Oxygen Independent coproporphyrinogen-III oxidase | 2 S-Adenosyl-L-methionine + Coproporphyrinogen III → 2 CO2 + 2 5'-Deoxyadenosine + 2 L-Methionine + Protoporphyrinogen IX | cytosol | 1.3.98.3, 1.3.99.22 | Ir9_Rh_00362 or Ir9_Rh_00797 | -
G1SAT: Glutamate-1-semialdehyde aminotransferase | L-Glutamate 1-semialdehyde ⇌ 5-Amino-4-oxopentanoate | cytosol | 5.4.3.8 | - | -
PPBNGS: Porphobilinogen synthase | 2 5-Amino-4-oxopentanoate → 2 H2O + H+ + Porphobilinogen | cytosol | 4.2.1.24 | Ir9_Rh_01477 | -
HMBS: Hydroxymethylbilane synthase | H2O + 4 Porphobilinogen → Hydroxymethylbilane + 4 Ammonium | cytosol | 2.5.1.61, 4.3.1.8 | Ir9_Rh_01357 | -
UPP3S: Uroporphyrinogen-III synthase | Hydroxymethylbilane → H2O + Uroporphyrinogen III | cytosol | 4.2.1.75 | Ir9_Rh_00272 | -
UPPDC1: Uroporphyrinogen decarboxylase (uroporphyrinogen III) | 4 H+ + Uroporphyrinogen III → 4 CO2 + Coproporphyrinogen III | cytosol | 4.1.1.37 | Ir9_Rh_00516 | -
GLUTRR: Glutamyl-tRNA reductase | L-Glutamyl-tRNA(Glu) + H+ + Nicotinamide adenine dinucleotide phosphate - reduced → L-Glutamate 1-semialdehyde + Nicotinamide adenine dinucleotide phosphate + TRNA (Glu) | cytosol | 1.2.1.70 | - | -
GLUTRS: Glutamyl-tRNA synthetase | ATP + L-Glutamate + TRNA (Glu) → AMP + L-Glutamyl-tRNA(Glu) + Diphosphate | cytosol | 6.1.1.17, 6.1.1.24 | Ir9_Rh_00048 or Ir9_Rh_01047 | -

Genes: Ir9_Rh_00512, Ir9_Rh_00362, Ir9_Rh_00797, Ir9_Rh_00515, Ir9_Rh_00358, Ir9_Rh_00048, Ir9_Rh_01047, Ir9_Rh_01076, Ir9_Rh_01357, Ir9_Rh_01477, Ir9_Rh_00272, Ir9_Rh_00516